Reaction: L-histidinal:NAD+ oxidoreductase
KEGG reaction R01163

Equation:
L-Histidinal + H2O + NAD+ <=> L-Histidine + NADH + H+

Compounds:
* H2O (C00001, H2O)
* NAD+ (C00003, C21H28N7O14P2)
* NADH (C00004, C21H29N7O14P2)
* H+ (C00080, H)
* L-Histidine (C00135, C6H9N3O2)
* L-Histidinal (C01929, C6H9N3O)

Substrate-product pairs:
* NAD+ / NADH (RC00001)
* L-Histidine / L-Histidinal (RC00242)

Pathways:
* Histidine metabolism (map00340)
* Metabolic pathways (map01100)
* Biosynthesis of secondary metabolites (map01110)

Modules:
* Histidine biosynthesis, PRPP => histidine (M00026)

Enzymes:
* histidinol dehydrogenase (EC 1.1.1.23)

Orthologs:
* histidinol dehydrogenase (hisD, K00013): Arabidopsis HDH; E. coli hisD
* phosphoribosyl-ATP pyrophosphohydrolase / phosphoribosyl-AMP cyclohydrolase / histidinol dehydrogenase (HIS4, K14152): budding yeast HIS4

Comment:
* the second step of two-step reaction (see R01158, R03012+R01163)
* following after R03012

Cross-references:
* RHEA: 33806
